MTRF1 (Homo sapiens): relations recorded in Comparative Toxicogenomics Database

MTRF1 is affected by Mercury [PMID 19937285]; acrylamide [PMID 32763439]; atrazine [PMID 22378314]; benzo[a]pyrene [PMID 27901495]; butanal [PMID 26079696]; copper(II) sulfate [PMID 19549813]; dicrotophos [PMID 28302478]; doxorubicin [PMID 29803840]; methyl methanesulfonate [PMID 23649840]; methylarsonous acid [PMID 23487506]; paracetamol [PMID 25704631, 33387578]; pentanal [PMID 26079696]; thapsigargin [PMID 22378314]; tunicamycin [PMID 22378314]; valproic acid [PMID 23179753, 25979313]; vorinostat [PMID 27188386].